RHEA:68456: (S)-3-hydroxyglutaryl-CoA = (2E)-glutaconyl-CoA + H2O

Left side:
- (S)-3-hydroxyglutaryl-CoA [(S)-3-hydroxyglutaryl-CoA(5−)]: CHEBI:177916; formula C26H37N7O20P3S, charge -5; SMILES CC(C)(COP(=O)([O-])OP(=O)([O-])OC[C@H]1O[C@@H](n2cnc3c(N)ncnc32)[C@H](O)[C@@H]1OP(=O)([O-])[O-])[C@@H](O)C(=O)NCCC(=O)NCCSC(=O)C[C@@H](O)CC(=O)[O-]
Right side:
- (2E)-glutaconyl-CoA [trans-4-carboxybut-2-enoyl-CoA(5−)]: CHEBI:57353; formula C26H35N7O19P3S, charge -5; SMILES CC(C)(COP(=O)([O-])OP(=O)([O-])OC[C@H]1O[C@@H](n2cnc3c(N)ncnc32)[C@H](O)[C@@H]1OP(=O)([O-])[O-])[C@@H](O)C(=O)NCCC(=O)NCCSC(=O)/C=C/CC(=O)[O-]
- H2O [water]: CHEBI:15377; formula H2O, charge 0; SMILES O
Reaction SMILES (left to right): CC(C)(COP(=O)([O-])OP(=O)([O-])OC[C@H]1O[C@@H](N2C=NC3=C(N)N=CN=C32)[C@H](O)[C@@H]1OP(=O)([O-])[O-])[C@@H](O)C(=O)NCCC(=O)NCCSC(=O)C[C@@H](O)CC(=O)[O-]>>CC(C)(COP(=O)([O-])OP(=O)([O-])OC[C@H]1O[C@@H](N2C=NC3=C2N=CN=C3N)[C@H](O)[C@@H]1OP(=O)([O-])[O-])[C@@H](O)C(=O)NCCC(=O)NCCSC(=O)/C=C/CC(=O)[O-].[H]O[H]
Status: approved, chemically balanced.

Enzymes curated in Swiss-Prot (3 proteins, 3 organisms):
- Homo sapiens (Human): AUH, Methylglutaconyl-CoA hydratase, mitochondrial (Q13825; physiological direction right-to-left; experimental; PMID:16640564)
- Mus musculus (Mouse): Auh, Methylglutaconyl-CoA hydratase, mitochondrial (Q9JLZ3; physiological direction right-to-left; by similarity)
- Rattus norvegicus (Rat): Auh, Methylglutaconyl-CoA hydratase, mitochondrial (F1LU71; physiological direction right-to-left; by similarity)

Literature: PMID:16640564
